Organism: Bos taurus
Type: enzyme
General function: Involved in growth factor activity

Associated metabolites:
Heparin

Protein: Bone morphogenetic protein 4 (gene BMP4, UniProt Q6RXL5, BMDBP01393)